MNXR155028: Glucuronidation of S-carboxy ibuprofen

Reaction: S-carboxy ibuprofen glucuronide (MNXM1092644) + UDP (MNXM1102128) = UDP-alpha-D-glucuronate (MNXM1104890) + carboxyibuprofen (MNXM153165)
Not balanced or not checked.
Compounds:
- S-carboxy ibuprofen glucuronide (MNXM1092644; biggM:caribupglu__S)
- UDP (MNXM1102128; chebi:58223), C9H11N2O12P2, charge -3, SMILES O=C1C=CN([C@@H]2O[C@H](COP(=O)([O-])OP(=O)([O-])[O-])[C@@H](O)[C@H]2O)C(=O)N1
- UDP-alpha-D-glucuronate (MNXM1104890; chebi:58052), C15H19N2O18P2, charge -3, SMILES O=C1C=CN([C@@H]2O[C@H](COP(=O)([O-])OP(=O)([O-])O[C@H]3O[C@H](C(=O)[O-])[C@@H](O)[C@H](O)[C@H]3O)[C@@H](O)[C@H]2O)C(=O)N1
- carboxyibuprofen (MNXM153165; chebi:133199), C13H16O4, charge 0, SMILES CC(CC1=CC=C(C(C)C(=O)O)C=C1)C(=O)O

The same reaction in each source database:
- BiGG CARIBUP_SGLUhep (Glucuronidation of S-carboxy ibuprofen): UDP C9H11N2O12P2 + S-carboxy ibuprofen glucuronide = UDP-D-glucuronate + S-carboxy ibuprofen
